Ligand: INE963
Type: synthetic organic

Targets:
-  (pEC50 8.5; plasmodium falciparum 3d7; [3H]-hypoxanthine incorporation; PMID 35229610)
-  (pEC50 8.2; plasmodium falciparum 3d7; SYBR green assay; PMID 35229610)